Maize Provitamin A Carotenoids, Current Resources, and Future Metabolic Engineering Challenges
Maize Provitamin A Carotenoids, Current Resources, and Future Metabolic Engineering Challenges. Eleanore T. Wurtzel, et al. Front Plant Sci. 2012;3:29. PMC3355804, F1a

The biosynthetic pathway and challenges for provitamin A metabolic engineering. (A) Regulatory points; (B–E) Structures of carotenoids and their precursors. Pro-vitamin A carotenoids are highlighted in orange. Enzymes with transcript abundance and/or allelic polymorphisms that positively associate with provitamin A carotenoid content are indicated in blue, and those with negative correlation in red (based on Harjes et al., ; Li et al., ; Vallabhaneni and Wurtzel, ; Vallabhaneni et al., , ; Yan et al., ). Not shown are CCD1 and ZEP for which transcripts levels are inversely associated with carotenoid content. CMK, 4-diphosphocytidyl-methylerythritol kinase; CRTISO, carotenoid isomerase; CYP97A/HYD3, β-hydroxylase; CYP97C, ε-hydroxylase; DXR, deoxyxylulose 5-phosphate reductoisomerase; DXS3, deoxyxylulose 5-phosphate synthase 3; GGPPS1, geranylgeranyl diphosphate synthase 1; HDR, hydroxymethylbutenyl 4-diphosphate reductase; HDS, hydroxymethylbutenyl 4-diphosphate synthase; IDI, isopentenyl diphosphate isomerase; LCYB, β-cyclase; LCYE, ε-cyclase; MCT, methylerythritol 4-phosphate cytidylyltransferase; MDS, methylerythritol 2,4-cyclodiphosphate synthase; PDS, phytoene desaturase; PSY1, phytoene synthase 1; ZDS, ζ-carotene desaturase; Z-ISO, 15-cis-ζ-carotene isomerase; CCD1, carotene cleavage dioxygenase 1; ZEP, zeaxanthin epoxidase.

Automatic matches of the figure's words to Homo sapiens gene names (unchecked): CXCL9, PAFAH1B1, MATN1, SLC26A4, GGPS1, WDTC1, GATA3
